Reaction: precorrin-6Y:NADP+ oxidoreductase
KEGG reaction R05150

Equation:
Precorrin 6Y + NADP+ <=> Precorrin 6X + NADPH + H+

Compounds:
- NADPH (C00005, C21H30N7O17P3)
- NADP+ (C00006, C21H29N7O17P3)
- H+ (C00080, H)
- Precorrin 6Y (C06319, C44H56N4O16)
- Precorrin 6X (C06320, C44H54N4O16)

Substrate-product pairs:
- NADPH / NADP+ (RC00001)
- Precorrin 6Y / Precorrin 6X (RC01280)

Pathways:
- Porphyrin metabolism (map00860)
- Metabolic pathways (map01100)
- Biosynthesis of cofactors (map01240)

Modules:
- Cobalamin biosynthesis, aerobic, uroporphyrinogen III => precorrin 2 => cobyrinate a,c-diamide (M00925)

Enzymes:
- precorrin-6A reductase (EC 1.3.1.54)

Orthologs:
- precorrin-6A/cobalt-precorrin-6A reductase (cobK-cbiJ, K05895)

Cross-references:
- RHEA: 23411
